Pathway figure: The induction of ER stress and UPR during coronavirus infection
Paper: Regulation of Stress Responses and Translational Control by Coronavirus. To Sing Fung, et al. Viruses. 2016 Jul;8(7):184. PMC4974519, F1
Text mining of the figure suggests these Homo sapiens genes: ATF6, XBP1, EIF2A, ATF4

Caption: The induction of ER stress and UPR during coronavirus infection. Coronavirus infection induces ER stress and activates UPR. Activated ATF6 transcriptionally induces XBP1, ER chaperones and enzymes to enhance the ER folding capacity. Activated IRE1 mediates splicing of the XBP1 mRNA, whereas the spliced XBP1 protein enhances ER folding and reduces ER burden by promoting ERAD. Activated PERK mediates the phosphorylation of eIF2α, leading to a global translation attenuation. Signaling via the ATF4-CHOP pathway promotes apoptosis induction during prolonged ER stress. The known coronaviruses and viral proteins modulating the UPR signaling are also indicated. Green arrows are activating and red blunt arrows are inhibiting. See text for detail.
